7-Oxatyphasterol (cpd17835) in ModelSEED biochemistry

formula C28H48O5, charge 0; SMILES CC(C)[C@H](C)[C@@H](O)[C@H](O)[C@@H](C)C1CCC2C3COC(=O)[C@H]4C[C@H](O)CC[C@]4(C)C3CC[C@@]21C; InChIKey LLFIMDUWAVPJEJ-KKOXEEMUSA-N

Synonyms: (22R,23R,24S)-3alpha,22,23-Trihydroxy-7-oxa-5alpha-ergostane-6-one; (22R,23R,24S)-3alpha,22,23-trihydroxy-24-methyl-B-homo-7-oxa-5alpha-cholestan-6-one

KEGG C17735; MetaCyc CPD-12497

Formed in:
- O2 + Reduced flavoprotein + Typhasterol <=> H2O + Oxidized flavoprotein + 7-Oxatyphasterol (rxn14110, EC 1.14.14.-)
- 7-Oxateasterone <=> 7-Oxatyphasterol (rxn15816)
- NADPH + O2 + H+ + Typhasterol => H2O + NADP + 7-Oxatyphasterol (rxn21920, EC 1.14.13.-)
- 3 O2 + 3 Reduced flavoprotein + 6-Deoxotyphasterol <=> 4 H2O + 3 Oxidized flavoprotein + 7-Oxatyphasterol (rxn40425)
- O2 + Typhasterol + Reduced flavin <=> H2O + H+ + Flavin + 7-Oxatyphasterol (rxn44068)